Disease: breast adenocarcinoma
Species: Homo sapiens
Database: PhosphoSitePlus disease-associated sites

Proteins with increased modification (2):
- BAD (BCL2 associated agonist of cell death): S75-p increased (Her2 positive breast cancer PKACA and PIM1 overexpression promote resistance); S99-p increased (Her2 positive breast cancer PKACA and PIM1 overexpression promote resistance); PMID 24909179
- H3C1 (H3 clustered histone 1): S10-p increased; PMID 16461563
